ETF1: innate immunity interactions
Curated in InnateDB. Organism: Homo sapiens.

Complex of 9 interactors (physical association). anti bait coimmunoprecipitation, epithelial cell, cervical cancer cell line, PMID 19417104
EGR1 interacts with ETF1 (physical association; ETF1 dna). chromatin immunoprecipitation assay, lymphocyte, chronic myeloid leukemia cell line, PMID 20690147